Gene cluster studied by experiment.
Organism: Bacteroides fragilis
Genome: NC_006347.1, 2154906-2177179
Loci: BF1830-BF1848
Evidence: sequence homology analysis, microscopy
PMID: 20829291

Genes in order:

BF_RS08615, 1-1284 (+)
BF_RS08620, 1277-1996 (+)
BF_RS08625 (aepX), 2016-3317 (+)
BF_RS08630 (aepY), 3329-4465 (+)
BF_RS08635, 4462-5562 (+)
BF_RS08640, 5582-7075 (+)
BF_RS08645, 7079-8224 (+)
BF_RS08650, 8221-9090 (+): CAZyme, GT11
BF_RS08655, 9098-10150 (+)
BF_RS08660, 10153-11475 (+)
BF_RS08665, 11759-12781 (+): CAZyme, GT2_Glycos_transf_2 + GT2
BF_RS08670, 12811-13857 (+): CAZyme, GT2_Glycos_transf_2 + GT2
BF_RS08675, 13854-14984 (+)
BF_RS08680, 14956-16071 (+): CAZyme, GT4
BF_RS08685, 16064-17080 (+): transporter, TC 9.B.18.2.1
BF_RS08690 (wecB), 17068-18198 (+)
BF_RS08695, 18219-19082 (+)
BF_RS08700, 19079-20290 (+)
BF_RS08705, 20313-21320 (+)
BF_RS08710, 21324-22274 (+)

Together, these records describe capsule polysaccharide biosynthesis locus of Bacteroides fragilis (PUL0514).